Mir744 (MGI:MGI:3691603)
GO-CAM causal activity model. Organism: Mus musculus.

Annotated activities:
- Mir744 acts causally upstream of or within positive regulation of gene expression [PMID 22053081]
- Mir744 acts causally upstream of or within long-term synaptic potentiation [PMID 25858512]
- Mir744 acts causally upstream of or within positive regulation of transcription by RNA polymerase II (input Ccnb1) [PMID 22053081]
- Mir744 acts causally upstream of or within regulation of SMAD protein signal transduction [PMID 23390484]
- Mir744 acts causally upstream of or within positive regulation of fibroblast proliferation [PMID 22053081]
- Mir744 acts causally upstream of or within sensory perception of sound [PMID 23646144]
- Mir744 acts causally upstream of or within positive regulation of cell cycle [PMID 22053081]
- Mir744 acts causally upstream of or within cellular response to leukemia inhibitory factor [PMID 20439489]
- Mir744 acts causally upstream of or within transcription initiation-coupled chromatin remodeling [PMID 22053081]
- Mir744 acts causally upstream of or within regulation of RNA polymerase II regulatory region sequence-specific DNA binding [PMID 22053081]
- Mir744 acts causally upstream of or within regulation of miRNA metabolic process [PMID 22053081]
- Mir744 acts causally upstream of or within response to bacterium [PMID 24205035]
- Mir744 has protein binding; input Ccnb1 [PMID 22053081]
Other statements:
- Mir744 (part of RISC complex) [PMID 23185045]